Aberrations in ion channels interacting with lipid metabolism and epithelial–mesenchymal transition in esophageal squamous cell carcinoma
Aberrations in ion channels interacting with lipid metabolism and epithelial–mesenchymal transition in esophageal squamous cell carcinoma. K. T. Shreya Parthasarathi, et al. Front Mol Biosci. 2023;10:1201459. PMC10388552, F6

Depiction of events that may occur in ESCC patients upon the deregulation of ion channels with lipid metabolism- and EMT-related genes. The pathway map was generated using PathVisio (v3.3.0). Alterations in any of the molecules could result in deregulations in important cellular processes, such as calcium signaling, insulin resistance, estrogen signaling, and the JAK-STAT pathway.

Possible Homo sapiens genes, matched automatically to the figure's text: PDGFA, CSP2, OSM, LIF, EGFR, LIFR, INSR
